A compound

## Reactions
this compound + H2O <=> N-Acetylneuraminate + Acetate (R01810, EC 3.1.1.53)

This compound is N-Acetyl-O-acetylneuraminate.
KEGG compound C03708

## Comment
Generic compound in reaction hierarchy
N-Acetyl-4-O-acetylneuraminate
N-Acetyl-7-O-acetylneuraminate
N-Acetyl-9-O-acetylneuraminate

## Cross-references
PubChem: 6476
ChEBI: 29065 7237
